Automatic matches of the figure's words to Homo sapiens gene names (unchecked): CD86, APC, CD28, TREX1, CGAS

Caption: Modulation of tumor immunity by radiotherapy and immune checkpoint blockade. Radiation-induced cell death results in cytosolic DNA accumulation in the tumor, which in turn activates the production of type I interferon (IFN) genes via cGAS/STING pathway. Increased IFN activates antigen presenting cells such as dendritic cells (DCs), which can prime T cells within draining lymph node. IFN also mediates recruitment of effector CD8+ T cells capable of killing cancer cells into irradiated tumor sites. Radiation triggers the release of tumor antigens and danger-associated molecular patterns, which can also activate DCs. Radiation-induced secretion of cytokines and chemokines play both pro-immunogenic and immunosuppressive roles in the tumor microenvironment. The antitumor effect of radiation therapy (RT) is frequently hindered by activation of immune checkpoint pathways. Thus, the combination of RT and immune checkpoint inhibitors such as anti-programmed death 1 inhibitor shows a synergistic effect in many types of cancer. The immune checkpoint blockade also enhances RT-induced systemic effect, called abscopal effect, which refers to the regression of an unirradiated tumor. cGAS: Cyclic guanosine monophosphate-adenosine monophosphate synthase; CTLA-4: Cytotoxic T lymphocyte-associated protein 4; IFN: Interferon; LN: Lymph node; MHC: Major histocompatibility complex; PD-1: Programmed death 1; PD-L1: Programmed death-ligand 1; STING: Stimulator of interferon genes; TAA: Tumor-associated antigen; TCR: T-cell receptor; Trex1: Three prime repair exonuclease 1.
Paper: Optimizing radiotherapy with immune checkpoint blockade in hepatocellular carcinoma. Changhoon Choi, et al. World J Gastroenterol. 2019 May 28;25(20):2416-2429. PMC6543238, Figure 1
Pathway figure: Tumor immunity by radiotherapy and immune checkpoint blockade
